Organism: Homo sapiens
Source: UniProt family, family

Members (5):
SORCS1, SORCS2, SORCS3, SORL1, SORT1

Category: VPS10-related sortilin